The Putative Archaeal Holin (PAH1) Family (TC 1.E.70)
=====================================================

Transporter Classification Database family. Class 1: Channels/Pores; subclass 1.E: Holins.

The Putative Archaeal Holin (PAH1) Family

There are several members of the PAH1 family, all between about 90 and 110 aas in length, most with 3 TMSs. They do not seem to be well characterized.